Curated chemical-gene interactions, Comparative Toxicogenomics Database
Organism: Rattus norvegicus

Effects on cell and tissue processes:
- the compound inhibits the reaction [Cyclophosphamide results in increased zinc ion transport], in Spermatocytes (PMID 27281708)

Compound: N,N,N',N'-tetrakis(2-pyridylmethyl)ethane-1,2-diamine (MeSH C511824)
